Gene cluster studied by experiment.
Organism: Bacteroides thetaiotaomicron
Genome: AE015928.1, 626800-629842
Loci: BT_0506-BT_0507
Evidence: expression of recombinant proteins, RNA-Seq, differential gene expression
PMID: 31160824

Genes in order:

BT_0506, 1-2304 (+): CAZyme, GH20
BT_0507, 2435-3043 (+): transcription factor, Homeobox,DBD-SUPERFAMILY + 0038966

The entry described above is host glycan degradation locus of Bacteroides thetaiotaomicron (PUL0116).